Fe(II)-[leghemoglobin] (cpd42542) in ModelSEED biochemistry

Formed in:
- NADPH + 2 Fe(III)-[leghemoglobin] <=> NADP + H+ + 2 Fe(II)-[leghemoglobin] (rxn49037)
- NADH + 2 Fe(III)-[leghemoglobin] <=> NAD + H+ + 2 Fe(II)-[leghemoglobin] (rxn49038)